Kinetic measurements of one enzymatic reaction
Homo sapiens: With NAD(+) or NADP(+) as acceptor (EC 1.1.1), CBR4 (Q8N4T8). Source: Human carbonyl reductase 4 is a mitochondrial NADPH-dependent quinone reductase (PMID 19000905).
  forward direction; tissue liver; recombinant; pH 7.4, 25 °C; Ki(NADP+) 5.7e-05 M, concentration(1,4-Naphthoquinone) 0 to 5e-05 M, Km(1,4-Naphthoquinone) 4.5e-06 M, kcat/Km(1,4-Naphthoquinone) 4.333e+04 M^-1 s^-1, Km(NADPH) 1.1e-05 M, kcat 0.195 s^-1, concentration(NADPH) 0 to 0.0001 M
  forward direction; tissue liver; inhibited by Procion Red; rate law Competitive inhibition; recombinant; pH 7.4, 25 °C; Ki(Procion Red) 3e-07 M
  forward direction; tissue liver; inhibited by Cibacron blue 3GA; rate law Competitive inhibition; recombinant; pH 7.4, 25 °C; Ki(Cibacron blue 3GA) 1e-06 M
  forward direction; tissue liver
Rattus norvegicus: thioredoxin-disulfide reductase (EC 1.8.1.9), Txnrd1 (O89049). Source: Interactions of quinones with thioredoxin reductase: a challenge to the antioxidant role of the mammalian selenoprotein (PMID 14604985).
  forward direction; rate law Ping Pong; recombinant; pH 7, 25 °C; kcat 4.6 ± 0.2 s^-1, concentration(1,4-Naphthoquinone) 0 to 5e-05 M, kcat/Km(1,4-Naphthoquinone) 4.4e+05 ± 3e+04 M^-1 s^-1

Reaction: 2 H+ + 2 NADPH + 1,4-Naphthoquinone <-> 2 NADP+ + Hydronaphthoquinone (SABIO-RK)
MetaNetX Reaction: MNXR129992